apo-[corrinoid adenosyltransferase] (cpd42760) in ModelSEED biochemistry

Formed in:
- ATP + cob(I)alamin-[corrinoid adenosyltransferase] <=> Triphosphate + adenosylcob(III)alamin + apo-[corrinoid adenosyltransferase] (rxn54161)
- ATP + cob(I)yrinate a,c diamide-[corrinoid adenosyltransferase] <=> Triphosphate + Adenosyl cobyrinate diamide + apo-[corrinoid adenosyltransferase] (rxn54164)
- ATP + cob(I)inamide-[corrinoid adenosyltransferase] <=> Triphosphate + Adenosyl cobinamide + apo-[corrinoid adenosyltransferase] (rxn54342)
Consumed in:
- Vitamin B12r + apo-[corrinoid adenosyltransferase] <=> cob(II)alamin-[corrinoid adenosyltransferase] (rxn54159)
- Cob(II)yrinate diamide + apo-[corrinoid adenosyltransferase] <=> cob(II)yrinate a,c diamide-[corrinoid adenosyltransferase] (rxn54162)
- Cbi(II) + apo-[corrinoid adenosyltransferase] <=> cob(II)inamide-[corrinoid adenosyltransferase] (rxn54340)